Anistreplase Action Pathway
Source: PathBank, through Pathway Commons. Organism: Homo sapiens.
The pairs below are inferred automatically from reactions and complexes. Any citations are for those, not for the pair itself.

Binary relations derived from the pathway's reactions:
Each of F13A1, F13B changes the state of FGA, FGB, FGG.
vitamin K epoxide is consumed under control of GGCX; VKORC1 [PMID 23928358, 29581108].
vitamin K epoxide is used to produce phylloquinone.
Each of GGCX, VKORC1 controls production of phylloquinone.
Found in complexes with one another: FGA, FGB, FGG [PMID 19296670].
Found in complexes with one another: F13A1, F13B [PMID 12524220, 14681455, 27363989].
Found in complexes with one another: F3, F7 [PMID 7662667, 12787023].
Found in complexes with one another: F8, F9.

Genes (11): F13A1, F13B, F3, F7, F8, F9, FGA, FGB, FGG, GGCX, VKORC1
Small molecules (2): phylloquinone; vitamin K epoxide